L-lysine biosynthesis VI

Source: MetaCyc pathway diagram

Identifier: PWY-5097

Processes:
1. asp + ATP => ADP + L-aspartyl-4-phosphate
   catalysed by: ThrA (needs or is activated by L-homoserine) (inhibited by thr, lys); aspartate kinase II (aspartate kinase II β subunit, aspartate kinase II α subunit) (needs or is activated by ammonium, K+) (inhibited by lys); LysC (inhibited by leu, S-(2-aminoethyl)-L-cysteine, lys); AT3G02020; aspartate kinase (needs or is activated by Mg2+) (inhibited by thr); LysC; aspartokinase (aspartokinase β subunit, aspartokinase α subunit); MetL; YclM (needs or is activated by thr) (inhibited by lys)
2. H+ + NADPH + L-aspartyl-4-phosphate <=> NADP+ + L-aspartate-semialdehyde + phosphate
   catalysed by: Asd (inhibited by 5,5'-dithio-bis-2-nitrobenzoate, glutathione, p-hydroxymercuribenzoate, K+, L-cystine, Na+, L-2-amino-4-oxo-5-chloropentanoate, iodoacetate, N-ethylmaleimide, tris, ammonium, borate); Asd; aspartate semialdehyde dehydrogenase; Asd (inhibited by formaldehyde)
3. pyruvate + L-aspartate-semialdehyde => H2O + H+ + (2S,4S)-4-hydroxy-2,3,4,5-tetrahydrodipicolinate
   catalysed by: 4-hydroxy-tetrahydrodipicolinate synthase [plastid] (inhibited by lys [plastid]); DapA; DapA (inhibited by succinate semialdehyde, lys, dipicolinate, hydroxypyruvate, 3-bromopyruvate, 2-oxopimelate, S-(2-aminoethyl)-L-cysteine)
4. (2S,4S)-4-hydroxy-2,3,4,5-tetrahydrodipicolinate + NAD(P)H + H+ => NAD(P)+ + (S)-2,3,4,5-tetrahydrodipicolinate + H2O
   catalysed by: DapB (needs or is activated by FMN) (inhibited by Cu2+, Cd2+, o-phenanthroline, Fe3+, dipicolinate); 4-hydroxy-tetrahydrodipicolinate reductase (inhibited by dipicolinate, NADP+); DapB
5. H2O + H+ + glu + (S)-2,3,4,5-tetrahydrodipicolinate => 2-oxoglutarate + L,L-diaminopimelate
   catalysed by: DapL; AT4G33680 [chloroplast stroma]
6. L,L-diaminopimelate <=> meso-diaminopimelate
   catalysed by: diaminopimelate epimerase; DapF; DapF (inhibited by (2S,3R,6S)-3-fluoro-2,6-diaminopimelate, a lanthionine isomer, 4-methylene diaminopimelate, N-amino DAP, (2R,3S,6S)-3-fluoro-2,6-diaminopimelate, (2S,3S,6S)-3-fluoro-2,6-diaminopimelate, (2S,3R,6S)-2,6-diamino-3-hydroxydiaminopimelate, N-hydroxy DAP, (2R,3R,6S)-3-fluoro-2,6-diaminopimelate, (2R,3S,6S)-2,6-diamino-3-hydroxy-diaminopimelate, 2-(4-amino-4-carboxybutyl)aziridine-2-carboxylate, 3-chlorodiaminopimelate); diaminopimelate epimerase (needs or is activated by 2,3-dimercaptopropan-1-ol)
7. H+ + meso-diaminopimelate => lys + CO2
   catalysed by: LysA (needs or is activated by PLP) (inhibited by lys); LysA (needs or is activated by PLP, 2,3-dimercaptopropan-1-ol) (inhibited by lys, glu, 1,2-diaminopropanoate, L-cystine, penicillamine, alpha-aminopimelate); diaminopimelate decarboxylase
